PRPP (cpd00103) in ModelSEED biochemistry

formula C5H8O14P3, charge -5, mass 387.0; SMILES O=P([O-])([O-])OC[C@H]1O[C@H](OP(=O)([O-])OP(=O)([O-])[O-])[C@H](O)[C@@H]1O; InChIKey PQGCEDQWHSBAJP-TXICZTDVSA-I

Synonyms: 5-O-phosphonato-alpha-D-ribofuranosyl diphosphate pentaanion; 5-Phospho-alpha-D-ribose 1-diphosphate; 5-Phospho-alpha-D-ribose1-diphosphate; 5-Phosphoribosyl 1-pyrophosphate; 5-Phosphoribosyl diphosphate; 5-phospho-alpha-D-ribose 1-diphosphate; 5-phospho-ribosyl-pyrophosphate; 5-phosphonatoribosyl 1-pyrophosphate

KEGG C00119; MetaCyc PRPP; ChEBI 58017; BiGG prpp

Formed in:
- PPi + AMP <=> PRPP + Adenine (rxn00139, EC 2.4.2.7, 2.4.2.8)
- PPi + UMP <=> Uracil + PRPP (rxn00711, EC 2.4.2.9)
- ATP + ribose-5-phosphate <=> AMP + H+ + PRPP (rxn00770, EC 2.7.6.1)
- PPi + IMP <=> PRPP + HYXN (rxn00836, EC 2.4.2.8)
- PPi + GMP <=> PRPP + Guanine (rxn00915, EC 2.4.2.22, 2.4.2.7)
- PPi + Nicotinamide ribonucleotide <=> H+ + PRPP + Nicotinamide (rxn00941, EC 2.4.2.12)
- PPi + Nicotinate ribonucleotide <=> H+ + PRPP + Niacin (rxn01265, EC 2.4.2.11)
- PPi + Orotidylic acid <=> PRPP + Orotate (rxn01362, EC 2.4.2.10)
- PPi + XMP <=> PRPP + XAN (rxn01544, EC 2.4.2.22, 2.4.2.8)
- CO2 + PPi + Nicotinate ribonucleotide <=> 2 H+ + PRPP + Quinolinate (rxn02402, EC 2.4.2.19)
- PPi + 2,4-Dioxotetrahydropyrimidine D-ribonucleotide <=> PRPP + 2,4-Dioxotetrahydropyrimidine (rxn03019, EC 2.4.2.20)
- ATP + Ribose 1,5-bisphosphate <=> ADP + PRPP (rxn04651, EC 2.7.4.23)
- PRPP [inside] <=> PRPP [outside] (rxn09719)
- 5-phosphoarabinose pyrophosphate <=> 2 H+ + PRPP (rxn10693)
- ATP + ribose-5-phosphate => ADP + PRPP (rxn11092)
- ribose-5-phosphate + dATP <=> H+ + PRPP + dAMP (rxn11267)
- PPi + AICAR <=> PRPP + C04051 (rxn12778, EC 2.4.2.7)
- PPi + 2,4-Dioxotetrahydropyrimidine D-ribonucleotide <=> PRPP + Hydrouracil (rxn14288, EC 2.4.2.20)
- ATP + alpha-D-Ribose 5-phosphate <=> AMP + H+ + PRPP (rxn15108, EC 2.7.6.1)
- PPi + 5-phospho-alpha-D-ribose-1-preQ0 <=> PRPP + 7-Cyano-7-deazaguanine (rxn22468, EC 2.4.2.-)
Consumed in:
- ATP + H+ + PRPP => PPi + Phosphoribosyl-ATP (rxn00789, EC 2.4.2.17)
- H2O + L-Glutamine + PRPP => PPi + L-Glutamate + 5-Phosphoribosylamine (rxn00790, EC 2.4.2.14)
- Anthranilate + PRPP => PPi + N-5-phosphoribosyl-anthranilate (rxn00791, EC 2.4.2.18)
- H2O + ATP + PRPP + 4-Imidazoleacetate => ADP + Phosphate + PPi + 1-(5-Phosphoribosyl)imidazole-4-acetate (rxn02855, EC 6.3.4.8)
- PRPP + 5-Amino-4-imidazolecarboxyamide => PPi + AICAR (rxn03039, EC 2.4.2.7)
- H2O + ATP + PRPP + Niacin <=> ADP + Phosphate + PPi + Nicotinate ribonucleotide (rxn08981, EC 2.4.2.11, 6.3.4.21)
- H+ + PRPP + ABEE <=> CO2 + PPi + 4-(B-D-ribofuranosyl)aminobenzene 5'-phosphate (rxn10446)
- PRPP + 7,8-dihydropterin-6-ylmethyl-1-(4-aminophenyl)-1-deoxy-D-ribitol <=> PPi + 7,8-dihydropterin-6-ylmethyl-1-(4-aminophenyl)-1-deoxy-5-[1-A-D-ribofuranosyl 5'-phosphate]-D-ribitol (rxn10546)
- H2O + PRPP => Phosphate + H+ + Ribose 1,5-bisphosphate (rxn10591)
- PRPP + (E,E,E,E,E,E,E,Z,Z) decaprenyl phosphate <=> PPi + decaprenylphosphoryl-beta-D-5-phosphoribose (rxn10784)
- PRPP + 5-FU <=> PPi + 5-Fluorouridine monophosphate (rxn11759, EC 2.4.2.10)
- PRPP + Mercaptopurine <=> PPi + H+ + 6-Thioinosine 5'-monophosphate (rxn11765, EC 2.4.2.8)
- PRPP + 6-Methylmercaptopurine <=> PPi + 6-Methylthioinosine-5'-monophosphate (rxn11766, EC 2.4.2.8)
- PRPP + Thioguanine <=> PPi + 6-Thioguanosine monophosphate (rxn11773, EC 2.4.2.8)
- H+ + PRPP + NAC => PPi + Nicotinate ribonucleotide (rxn13859)
- PRPP + Neamine <=> PPi + 5''-Phosphoribostamycin (rxn15852, EC 2.4.2.-, 2.4.2.49)
- PRPP + 7,8-H2pterin-6-ylmethyl-l-(4-aminophenyl)-1-deoxy-D-ribitol <=> PPi + 7,8-H2pterin-6-ylmethyl-l-(4-aminophenyl)-1-deoxy-5-[1-alpha -D- ribofuranosyl 5-phosphate]-D-ribitol (rxn20803, EC 2.4.2.-)
- H+ + PRPP + Decaprenol phosphate <=> PPi + decaprenylphosphoryl-beta-D-5-phosphoribose (rxn21378, EC 2.4.2.-, 2.4.2.45)
- H+ + PRPP + Paromamine <=> PPi + 5''-phosphoribosylparomamine (rxn23466, EC 2.4.2.-)
- H+ + PRPP + ABEE => CO2 + PPi + 4-(beta-D-ribofuranosyl)aminobenzene-5'-phosphate (rxn24636, EC 2.4.2.-, 2.4.2.54)
- H2O + L-Glutamine + PRPP => PPi + L-Glutamate + 5-Phosphoribosylamine (rxn30751)
- 6 H+ + 5 PRPP + 3 Quinolinate => 6 PPi + 13 CO + 3 Nicotinate ribonucleotide (rxn31437)
- PRPP + Chorismate + Glutamine => PPi + Pyruvate + L-Glutamate + H+ + N-5-phosphoribosyl-anthranilate (rxn33991, EC 2.4.2.18, 4.1.3.27)
- ATP + PRPP <=> PPi + Phophoribosyl ATP (rxn33996, EC 2.4.2.17)
- PRPP + Orotate <=> CO2 + PPi + Uracil Monophosphate (rxn34029, EC 2.4.2.10, 4.1.1.23)
- H2O + PRPP + Glutamine => PPi + L-Glutamate + 5-Phosphoribosylamine (rxn34051, EC 2.4.2.14)
- PRPP + Thiopurine <=> PPi + H+ + 6-Thioinosine 5'-monophosphate (rxn39891)
- PRPP + Thiopurine S-methylether <=> PPi + 6-Methylthioinosine-5'-monophosphate (rxn39892)
- H2O + PRPP => PPi + ribose-5-phosphate (rxn40755)
- H+ + PRPP + 4-Hydroxybenzoate => CO2 + PPi + 4-(beta-D-ribofuranosyl)hydroxybenzene 5'-phosphate (rxn42137, EC 2.4.2.54)
- H2O + ATP + PRPP + 4-Imidazoleacetate => ADP + Phosphate + PPi + 1-(5-phosphoribosyl)imidazole-4-acetate (rxn49068)